hsa-miR-6790-5p
Homo sapiens, miRTarBase

Content: experimentally tested microRNA to target interactions; genes are those of the organism named

Weak evidence from HITS-CLIP, PMID 19536157 (1):
C10orf71

Weak evidence from HITS-CLIP, PMID 21572407 (1):
TMEM184B

Weak evidence from HITS-CLIP, PMID 23313552 (5):
NSD1, CDKN2B, C3orf36, MGRN1, DHCR24

Weak evidence from HITS-CLIP, PMID 23824327 (5):
B3GALT5, DNAH17, GABRB2, SLC5A7, SUB1

Weak evidence from HITS-CLIP, PMID 27418678 (2):
LRTM2, THRB

Weak evidence from PAR-CLIP, HITS-CLIP, PMID 21572407 (1):
ITGA1

Weak evidence from PAR-CLIP, PMID 20371350 (2):
SLC71A1, LRRC58

Weak evidence from PAR-CLIP, PMID 21572407 (9):
GPBP1L1 CAMSAP2 FGFRL1 GTPBP2 SLC7A2 KATNAL1 GOLIM4 RAP2C HOXA5

Weak evidence from PAR-CLIP, PMID 22012620 (4):
ESCO2 RABGAP1 SPIN4 LRPAP1

Weak evidence from PAR-CLIP, PMID 22100165 (7):
CCDC88C H2BC8 LRIT3 PIP4K2C PRSS12 TRIM13 TSPAN14

Weak evidence from PAR-CLIP, PMID 22291592 (2):
- ANG (angiogenin)
- MATCAP2 (microtubule associated tyrosine carboxypeptidase 2)

Weak evidence from PAR-CLIP, PMID 23446348 (6):
- ARPP19 (cAMP regulated phosphoprotein 19)
- YWHAZ (tyrosine 3-monooxygenase/tryptophan 5-monooxygenase activation protein zeta)
- ZNF652 (zinc finger protein 652)
- MAP7D1 (MAP7 domain containing 1)
- SLC46A1 (solute carrier family 46 member 1)
- SH3BP4 (SH3 domain binding protein 4)

Weak evidence from PAR-CLIP, PMID 23592263 (10):
- LONRF1 (LON peptidase N-terminal domain and ring finger 1)
- FAM199X (family with sequence similarity 199, X-linked)
- PLEC (plectin)
- YY1 (YY1 transcription factor)
- FOXN3 (forkhead box N3)
- UBE2Q1 (ubiquitin conjugating enzyme E2 Q1)
- NIN (ninein)
- CDKN1A (cyclin dependent kinase inhibitor 1A)
- TPM4 (tropomyosin 4)
- SCD (stearoyl-CoA desaturase)

Weak evidence from PAR-CLIP, PMID 24398324 (2):
- ZNG1A (Zn regulated GTPase metalloprotein activator 1A)
- ZNG1E (Zn regulated GTPase metalloprotein activator 1E)

Weak evidence from PAR-CLIP, PMID 26701625 (7):
- UBE2Z (ubiquitin conjugating enzyme E2 Z)
- MAFK (MAF bZIP transcription factor K)
- AFMID (arylformamidase)
- RBCK1 (RANBP2-type and C3HC4-type zinc finger containing 1)
- GET3 (guided entry of tail-anchored proteins factor 3, ATPase)
- SHANK3 (SH3 and multiple ankyrin repeat domains 3)
- VPS35 (VPS35 retromer complex component)
